Il12rb2+Il6st
Organism: Mus musculus

Ligands in cell-cell communication lists:
- Ebi3+Il12a: listed by LIANA mouse consensus